ARCN1: pathway-derived functional interactions
Reactome functional interaction network. Organism: Homo sapiens.

ARCN1 is functionally linked, without direction, to [same complex, shared input] ACTR10, ACTR1A, ANK1, ANK2, ANK3, ARF4, ARFGAP1, ARFGAP2, ARFGAP3, BET1, BET1L, BNIP1, CAPZA1, CAPZA2, CAPZA3, CAPZB, CD55, CD59, CENPE, COG1, COG2, COG3, COG4, COG5, COG6, COG7, COG8, DCTN1, DCTN2, DCTN3, DCTN4, DCTN5, DCTN6, DYNC1H1, DYNC1I1, DYNC1I2, DYNC1LI1, DYNC1LI2, DYNLL1, DYNLL2, FOLR1, GBF1, GOLGA2, GOLGB1, GORASP1, GOSR1, GOSR2, INS, KDELR1, KDELR2, KDELR3, KIF11, KIF15, KIF18A, KIF22, KIF23, KIF26A, KIF2A, KIF2B, KIF2C, KIF3A, KIF3B, KIF3C, KIF4A, KIF4B, KIF5A, KIFAP3, KLC1, KLC2, NBAS, RAB1B, RACGAP1, RINT1, SEC22B, SPTA1, SPTAN1, SPTB, SPTBN1, SPTBN2, SPTBN4, SPTBN5, STX18, STX5, SURF4, TMED10, TMED2, TMED3, TMED7, TMED9, TMEM115, USE1, USO1, YKT6, ZW10.
ARCN1 is functionally linked, without direction, to [same complex] COPA, COPB1, COPB2, COPE, COPG1, COPG2, COPZ1, COPZ2.